Regulated entity: MEIS1
Type: protein
Organism: Homo sapiens
Identifier: O00470
Protein name: Homeobox protein Meis1

Curated causal relations that act on it:
- AEP complex (complex: AFF1, MLLT1, AFF4, P-TEFb) increases the expression of MEIS1 (indirect).
  Evidence (PMID 20854876; Homo sapiens): Inhibition of EAP components pTEFb and Dot1l show that both contribute significantly to activation of Hoxa9 and Meis1 expression. EAP is dynamically associated with the Hoxa9 and Meis1 loci in hematopoietic cells and rapidly dissociates during induction of differentiation. In the presence of MLL fusion proteins, its dissociation is prevented.
- HOXA9 (Homeobox protein Hox-A9) up-regulates the activity of MEIS1 by binding.
  Evidence (PMID 9343407; in vitro; 2): We now show that the Hoxa-9 protein physically interacts with Meis1 proteins. Hox proteins from the other AbdB-like paralogs, Hoxa-10, Hoxa-11, Hoxd-12, and Hoxb-13, also form DNA binding complexes with Meis1b. DNA binding complexes formed by Meis1 with Hox proteins dissociate much more slowly than DNA complexes with Meis1 alone, suggesting that Hox proteins stabilize the interactions of Meis1 proteins with their DNA targets.
- HOXD10 (Homeobox protein Hox-D10) up-regulates the activity of MEIS1 by binding.
  Evidence (PMID 9343407; in vitro; 2): We now show that the Hoxa-9 protein physically interacts with Meis1 proteins. Hox proteins from the other AbdB-like paralogs, Hoxa-10, Hoxa-11, Hoxd-12, and Hoxb-13, also form DNA binding complexes with Meis1b. DNA binding complexes formed by Meis1 with Hox proteins dissociate much more slowly than DNA complexes with Meis1 alone, suggesting that Hox proteins stabilize the interactions of Meis1 proteins with their DNA targets.
- HOXD11 (Homeobox protein Hox-D11) up-regulates the activity of MEIS1 by binding.
  Evidence (PMID 9343407; in vitro; 2): We now show that the Hoxa-9 protein physically interacts with Meis1 proteins. Hox proteins from the other AbdB-like paralogs, Hoxa-10, Hoxa-11, Hoxd-12, and Hoxb-13, also form DNA binding complexes with Meis1b. DNA binding complexes formed by Meis1 with Hox proteins dissociate much more slowly than DNA complexes with Meis1 alone, suggesting that Hox proteins stabilize the interactions of Meis1 proteins with their DNA targets.
- HOXD12 (Homeobox protein Hox-D12) up-regulates the activity of MEIS1 by binding.
  Evidence (PMID 9343407; in vitro; 2): We now show that the Hoxa-9 protein physically interacts with Meis1 proteins. Hox proteins from the other AbdB-like paralogs, Hoxa-10, Hoxa-11, Hoxd-12, and Hoxb-13, also form DNA binding complexes with Meis1b. DNA binding complexes formed by Meis1 with Hox proteins dissociate much more slowly than DNA complexes with Meis1 alone, suggesting that Hox proteins stabilize the interactions of Meis1 proteins with their DNA targets.
- HOXD13 (Homeobox protein Hox-D13) up-regulates the activity of MEIS1 by binding.
  Evidence (PMID 9343407; in vitro; 2): We now show that the Hoxa-9 protein physically interacts with Meis1 proteins. Hox proteins from the other AbdB-like paralogs, Hoxa-10, Hoxa-11, Hoxd-12, and Hoxb-13, also form DNA binding complexes with Meis1b. DNA binding complexes formed by Meis1 with Hox proteins dissociate much more slowly than DNA complexes with Meis1 alone, suggesting that Hox proteins stabilize the interactions of Meis1 proteins with their DNA targets.
- HOXD9 (Homeobox protein Hox-D9) up-regulates the activity of MEIS1 by binding.
  Evidence (PMID 10523646; Homo sapiens): We find that DNA binding by MEIS1A is absolutely required for the formation of a cooperative complex with HOXD9
- DOT1L (Histone-lysine N-methyltransferase, H3 lysine-79 specific) increases the expression of MEIS1 by transcriptional regulation (indirect).
  Evidence (PMID 20854876; Homo sapiens): Inhibition of EAP components pTEFb and Dot1l show that both contribute significantly to activation of Hoxa9 and Meis1 expression. EAP is dynamically associated with the Hoxa9 and Meis1 loci in hematopoietic cells and rapidly dissociates during induction of differentiation. In the presence of MLL fusion proteins, its dissociation is prevented.
- MLL-ENL (fusion protein) increases the expression of MEIS1 by transcriptional regulation (indirect).
  Evidence (PMID 14701735; Homo sapiens): Here we demonstrate that MLL-ENL immortalizes cells mainly through inducing a reversible block on myeloid differentiation that is dependent on upregulation of Hoxa9 and Meis1 and that enforced expression of these two genes is sufficient to substitute for MLL-ENL function.
- SPI1 (Transcription factor PU.1) increases the expression of MEIS1 by transcriptional regulation (indirect).
  Evidence (PMID 26622774; Homo sapiens): In the present study, PU.1 siRNA was demonstrated to efficiently inhibit the transcription level of oncogene MEIS1 in the human acute myeloid non-MLL leukemia U937 cell line. In addition, PU.1, as a positive regulator of MEIS1, performed a crucial role in maintaining cell proliferation.
- miR-155 (microRNA) represses the expression of MEIS1 by post transcriptional regulation.
  Evidence (PMID 19219026; Homo sapiens): Here we report that the c-Myc (hereafter referred to as Myc) oncogenic transcription factor, which is known to regulate microRNAs and stimulate cell proliferation, transcriptionally represses miR-23a and miR-23b, resulting in greater expression of their target protein, mitochondrial glutaminase, in human P-493 B lymphoma cells and PC3 prostate cancer cells.
- DNMT3A (DNA (cytosine-5)-methyltransferase 3A) represses the expression of MEIS1 by transcriptional regulation (indirect).
  Evidence (PMID 28288143; Homo sapiens): Our results indicate that, in the absence of mixed lineage leukemia fusions, an alternative pathway for engaging an oncogenic MEIS1-dependent transcriptional program can be mediated by DNMT3A mutations.Under these circumstances, those AML patients carrying the alteration in the DNA methyltransferase would undergo a hypomethylation event at the MEIS1 promoter that would lead to the overexpression of this key oncogene in leukemia.